Reaction: H(+) + CoA + trans-glutaconate = (2E)-glutaconyl-CoA + H2O
Mass and charge balanced.

The same reaction in each source database:
- BiGG: Coenzyme A + H+ + Glutaconate = H2O H2O + Glutaconyl Coenzyme A

Names: Formation of Glutaconic Acid

Source identifiers: BiGG GLUTCONm
MetaNetX MNXR157835
